Possible Homo sapiens genes, matched automatically to the figure's text: ACO1, DLAT, ACO2, FH, IDH2, IDH3G, OGDH, DLST, DLD

Caption: Pathway diagram of the genes in the tricarboxylic acid cycle. Statistically significant genes (p < 0.01) (between critically ill and healthy controls) are coloured in either red or green. Red colour denotes up-regulation, and green colour denotes down-regulation. Lines with one-direction arrow (i.e. irreversible reaction) represent key regulatory control steps of the pathway. Lines with arrows on both directions denote reversible reactions determined by mass effect (i.e. forward and backward reaction can occur depending on substrate concentration)
Paper: Transcriptional reprogramming of metabolic pathways in critically ill patients. Marek Nalos, et al. Intensive Care Med Exp. 2016 Dec;4:21. PMC4936987, F4
Pathway figure: Pathway diagram of the genes in the tricarboxylic acid cycle
